Reaction: N-acetylindoxyl + O2 = N-acetylisatin
Not balanced or not checked.
Compounds:
- N-acetylindoxyl (MNXM1369251; chebi:15363), C10H9NO2, charge 0, SMILES CC(=O)N1C=C(O)C2=C1C=CC=C2
- O2 (MNXM735438; chebi:15379), O2, charge 0, SMILES O=O
- N-acetylisatin (MNXM4713; chebi:16050), C10H7NO3, charge 0, SMILES CC(=O)N1C(=O)C(=O)C2=CC=CC=C21

The same reaction in each source database:
- KEGG: N-Acetylisatin <=> N-Acetylindoxyl + Oxygen

Names: N-acetylindoxyl:oxygen oxidoreductase; acetylindoxyl oxidase
EC numbers: 1.7.3.2 (acetylindoxyl oxidase)
Source identifiers: KEGG R03873
MetaNetX MNXR148426
